Mir1894 (MGI:MGI:3811423)
GO-CAM causal activity model. Organism: Mus musculus.

Annotated activities:
- Mir1894 acts causally upstream of or within cellular response to amino acid stimulus (occurs in liver) [direct assay: PMID 20548288]